palmitoleic acid
Sus scrofa, Comparative Toxicogenomics Database, MeSH C008757

Effects on cell and tissue processes:
- [Dietary Fats affects long-chain fatty acid metabolic process] which results in decreased abundance of palmitoleic acid, in Ileum (PMID 31360149)
- [[Dietary Fats co-treated with Sodium Glutamate] affects long-chain fatty acid metabolic process] which affects the abundance of palmitoleic acid, in Colon (PMID 31360149)
- [[Dietary Fats co-treated with Sodium Glutamate] affects long-chain fatty acid metabolic process] which results in decreased abundance of palmitoleic acid, in Ileum (PMID 31360149)
- Dietary Fats inhibits the reaction [[Sodium Glutamate affects long-chain fatty acid metabolic process] which results in decreased abundance of palmitoleic acid], in Ileum (PMID 31360149)
- [Sodium Glutamate affects long-chain fatty acid metabolic process] which results in decreased abundance of palmitoleic acid, in Ileum (PMID 31360149)
- [Sodium Glutamate affects long-chain fatty acid metabolic process] which results in increased abundance of palmitoleic acid, in Cecum (PMID 31360149)
- [Bungarotoxins affects metabolic process] which results in increased abundance of palmitoleic acid, in Serum (PMID 34343594)
